Reaction: S-(2,4-Dinitrophenyl)glutathione <-> S-(2,4-Dinitrophenyl)glutathione (SABIO-RK)

Rattus norvegicus: enzyme, Slco1a1 (P46720). Source: Identification of glutathione as a driving force and leukotriene C4 as a substrate for oatp1, the hepatic sinusoidal organic solute transporter (PMID 9632674).
  - S-(2,4-Dinitrophenyl)glutathione => S-(2,4-Dinitrophenyl)glutathione; tissue liver; rate law Michaelis-Menten; recombinant; pH 7.5, 25 °C; Km(S-(2,4-Dinitrophenyl)glutathione) 0.000408 ± 9.5e-05 M, Vmax 1.306e-15 ± 2.722e-16 mol/s, concentration(S-(2,4-Dinitrophenyl)glutathione) 1e-06 to 0.001 M